A logical model


Species
- p21: levels 0-1
- ERK: levels 0-1
- p38: levels 0-1
- FGFR3_stimulus: levels 0-1; fixed
- EGFR_stimulus: levels 0-1; fixed
- p53: levels 0-1
- RAS: levels 0-1
- EGFR: levels 0-1
- AKT: levels 0-1
- Proliferation: levels 0-1
- Apoptosis: levels 0-1
- PI3K: levels 0-1
- DNA_damage: levels 0-1; fixed
- GRB2: levels 0-1
- RAF: levels 0-1
- Growth_Arrest: levels 0-1
- TGFBR_stimulus: levels 0-1; fixed
- FGFR3: levels 0-1

Logical rules
- p21: level 1 if active inputs are exactly {p53}; otherwise 0
   inputs: p53 (activates), AKT (inhibits)
- ERK: level 1 if active inputs are exactly {RAF}; level 1 if active inputs are exactly {ERK, RAS}; level 1 if active inputs are exactly {ERK, RAF}; level 1 if active inputs are exactly {ERK, RAF, RAS}; level 1 if active inputs are exactly {ERK, RAF, p53}; level 1 if active inputs are exactly {ERK, RAF, DNA_damage}; otherwise 0
   inputs: ERK (regulates), p38 (regulates), p53 (regulates), RAS (regulates), DNA_damage (regulates), RAF (regulates), TGFBR_stimulus (regulates)
- p38: level 1 if active inputs are exactly {RAS}; level 1 if active inputs are exactly {p53}; level 1 if active inputs are exactly {RAS, p53}; level 1 if active inputs are exactly {RAS, p38, p53}; level 1 if active inputs are exactly {ERK, RAS, p53}; level 1 if active inputs are exactly {ERK, RAS, p38, p53}; level 1 if active inputs are exactly {DNA_damage}; level 1 if active inputs are exactly {DNA_damage, p53}; level 1 if active inputs are exactly {RAS, DNA_damage}; level 1 if active inputs are exactly {RAS, DNA_damage, p53}; level 1 if active inputs are exactly {RAS, DNA_damage, p38}; level 1 if active inputs are exactly {DNA_damage, p38, p53}; level 1 if active inputs are exactly {RAS, DNA_damage, p38, p53}; level 1 if active inputs are exactly {ERK, RAS, DNA_damage}; level 1 if active inputs are exactly {ERK, RAS, DNA_damage, p38}; level 1 if active inputs are exactly {ERK, DNA_damage, p53}; level 1 if active inputs are exactly {ERK, DNA_damage, p38, p53}; level 1 if active inputs are exactly {ERK, RAS, DNA_damage, p53}; level 1 if active inputs are exactly {ERK, RAS, DNA_damage, p38, p53}; level 1 if active inputs are exactly {TGFBR_stimulus}; level 1 if active inputs are exactly {TGFBR_stimulus, p53}; level 1 if active inputs are exactly {TGFBR_stimulus, p38}; level 1 if active inputs are exactly {TGFBR_stimulus, p38, p53}; level 1 if active inputs are exactly {DNA_damage, TGFBR_stimulus}; level 1 if active inputs are exactly {DNA_damage, TGFBR_stimulus, p53}; level 1 if active inputs are exactly {DNA_damage, TGFBR_stimulus, p38}; level 1 if active inputs are exactly {DNA_damage, TGFBR_stimulus, p38, p53}; level 1 if active inputs are exactly {RAS, TGFBR_stimulus}; level 1 if active inputs are exactly {RAS, TGFBR_stimulus, p53}; level 1 if active inputs are exactly {RAS, TGFBR_stimulus, p38}; level 1 if active inputs are exactly {RAS, TGFBR_stimulus, p38, p53}; level 1 if active inputs are exactly {RAS, DNA_damage, TGFBR_stimulus}; level 1 if active inputs are exactly {RAS, DNA_damage, TGFBR_stimulus, p53}; level 1 if active inputs are exactly {RAS, DNA_damage, TGFBR_stimulus, p38}; level 1 if active inputs are exactly {RAS, DNA_damage, TGFBR_stimulus, p38, p53}; level 1 if active inputs are exactly {ERK, TGFBR_stimulus}; level 1 if active inputs are exactly {ERK, TGFBR_stimulus, p53}; level 1 if active inputs are exactly {ERK, TGFBR_stimulus, p38}; level 1 if active inputs are exactly {ERK, TGFBR_stimulus, p38, p53}; level 1 if active inputs are exactly {ERK, DNA_damage, TGFBR_stimulus}; level 1 if active inputs are exactly {ERK, DNA_damage, TGFBR_stimulus, p53}; level 1 if active inputs are exactly {ERK, DNA_damage, TGFBR_stimulus, p38}; level 1 if active inputs are exactly {ERK, DNA_damage, TGFBR_stimulus, p38, p53}; level 1 if active inputs are exactly {ERK, RAS, TGFBR_stimulus}; level 1 if active inputs are exactly {ERK, RAS, TGFBR_stimulus, p53}; level 1 if active inputs are exactly {ERK, RAS, TGFBR_stimulus, p38}; level 1 if active inputs are exactly {ERK, RAS, TGFBR_stimulus, p38, p53}; level 1 if active inputs are exactly {ERK, RAS, DNA_damage, TGFBR_stimulus}; level 1 if active inputs are exactly {ERK, RAS, DNA_damage, TGFBR_stimulus, p53}; level 1 if active inputs are exactly {ERK, RAS, DNA_damage, TGFBR_stimulus, p38}; level 1 if active inputs are exactly {ERK, RAS, DNA_damage, TGFBR_stimulus, p38, p53}; otherwise 0
   inputs: ERK (regulates), p38 (regulates), p53 (regulates), RAS (regulates), DNA_damage (regulates), TGFBR_stimulus (regulates)
- p53: level 1 if active inputs are exactly {p38}; level 1 if active inputs are exactly {p38, AKT}; level 1 if active inputs are exactly {p38, p53}; level 1 if active inputs are exactly {p38, p53, AKT}; level 1 if active inputs are exactly {p38, ERK}; level 1 if active inputs are exactly {p38, ERK, AKT}; level 1 if active inputs are exactly {p38, ERK, p53}; level 1 if active inputs are exactly {p38, ERK, p53, AKT}; level 1 if active inputs are exactly {DNA_damage}; level 1 if active inputs are exactly {p38, DNA_damage}; level 1 if active inputs are exactly {p38, DNA_damage, AKT}; level 1 if active inputs are exactly {p38, DNA_damage, p53}; level 1 if active inputs are exactly {p38, DNA_damage, p53, AKT}; level 1 if active inputs are exactly {ERK, DNA_damage}; level 1 if active inputs are exactly {ERK, DNA_damage, AKT}; level 1 if active inputs are exactly {ERK, DNA_damage, p53, AKT}; level 1 if active inputs are exactly {p38, ERK, DNA_damage}; level 1 if active inputs are exactly {p38, ERK, DNA_damage, AKT}; level 1 if active inputs are exactly {p38, ERK, DNA_damage, p53}; level 1 if active inputs are exactly {p38, ERK, DNA_damage, p53, AKT}; otherwise 0
   inputs: ERK (regulates), p38 (regulates), p53 (regulates), AKT (regulates), DNA_damage (regulates)
- RAS: level 1 if active inputs are exactly {GRB2}; level 1 if active inputs are exactly {FGFR3}; level 1 if active inputs are exactly {GRB2, FGFR3}; level 1 if active inputs are exactly {EGFR}; level 1 if active inputs are exactly {EGFR, FGFR3}; level 1 if active inputs are exactly {GRB2, EGFR}; level 1 if active inputs are exactly {GRB2, EGFR, FGFR3}; level 1 if active inputs are exactly {ERK, FGFR3}; level 1 if active inputs are exactly {ERK, GRB2, FGFR3}; level 1 if active inputs are exactly {ERK, EGFR}; level 1 if active inputs are exactly {ERK, EGFR, FGFR3}; level 1 if active inputs are exactly {ERK, GRB2, EGFR}; level 1 if active inputs are exactly {ERK, GRB2, EGFR, FGFR3}; otherwise 0
   inputs: ERK (regulates), EGFR (regulates), GRB2 (regulates), FGFR3 (regulates)
- EGFR: level 1 if active inputs are exactly {ERK}; level 1 if active inputs are exactly {EGFR_stimulus}; level 1 if active inputs are exactly {EGFR_stimulus, ERK}; otherwise 0
   inputs: ERK (regulates), EGFR_stimulus (regulates), EGFR (regulates), GRB2 (regulates), FGFR3 (regulates)
- AKT: level 1 if active inputs are exactly {PI3K}; otherwise 0
   inputs: p53 (regulates), PI3K (regulates)
- Proliferation: level 1 if active inputs are exactly {ERK, PI3K, AKT}; level 1 if active inputs are exactly {ERK, PI3K, p38}; level 1 if active inputs are exactly {ERK, PI3K, p38, AKT}; otherwise 0
   inputs: p21 (regulates), ERK (regulates), p38 (regulates), AKT (regulates), PI3K (regulates)
- Apoptosis: level 1 if active inputs are exactly {p53}; level 1 if active inputs are exactly {p53, RAS}; level 1 if active inputs are exactly {p53, RAS, p38}; level 1 if active inputs are exactly {p53, DNA_damage}; level 1 if active inputs are exactly {p53, DNA_damage, p38}; level 1 if active inputs are exactly {p53, RAS, DNA_damage}; level 1 if active inputs are exactly {p53, RAS, DNA_damage, p38}; level 1 if active inputs are exactly {p53, TGFBR_stimulus}; level 1 if active inputs are exactly {p53, TGFBR_stimulus, p38}; level 1 if active inputs are exactly {p53, DNA_damage, TGFBR_stimulus}; level 1 if active inputs are exactly {p53, DNA_damage, TGFBR_stimulus, p38}; level 1 if active inputs are exactly {p53, RAS, TGFBR_stimulus}; level 1 if active inputs are exactly {p53, RAS, TGFBR_stimulus, p38}; level 1 if active inputs are exactly {p53, RAS, DNA_damage, TGFBR_stimulus}; level 1 if active inputs are exactly {p53, RAS, DNA_damage, TGFBR_stimulus, p38}; otherwise 0
   inputs: ERK (regulates), p38 (regulates), p53 (regulates), RAS (regulates), AKT (regulates), DNA_damage (regulates), TGFBR_stimulus (regulates)
- PI3K: level 1 if active inputs are exactly {PI3K}; level 1 if active inputs are exactly {RAS, PI3K}; level 1 if active inputs are exactly {GRB2}; level 1 if active inputs are exactly {PI3K, GRB2}; level 1 if active inputs are exactly {RAS, GRB2}; level 1 if active inputs are exactly {RAS, PI3K, GRB2}; otherwise 0
   inputs: RAS (activates), PI3K (regulates), GRB2 (regulates)
- GRB2: level 1 if active inputs are exactly {FGFR3}; level 1 if active inputs are exactly {EGFR}; level 1 if active inputs are exactly {EGFR, FGFR3}; level 1 if active inputs are exactly {EGFR, GRB2}; level 1 if active inputs are exactly {EGFR, GRB2, FGFR3}; level 1 if active inputs are exactly {EGFR, ERK}; level 1 if active inputs are exactly {EGFR, ERK, FGFR3}; level 1 if active inputs are exactly {EGFR, ERK, GRB2}; level 1 if active inputs are exactly {EGFR, ERK, GRB2, FGFR3}; level 1 if active inputs are exactly {TGFBR_stimulus}; level 1 if active inputs are exactly {TGFBR_stimulus, FGFR3}; level 1 if active inputs are exactly {GRB2, TGFBR_stimulus}; level 1 if active inputs are exactly {GRB2, TGFBR_stimulus, FGFR3}; level 1 if active inputs are exactly {ERK, TGFBR_stimulus}; level 1 if active inputs are exactly {ERK, TGFBR_stimulus, FGFR3}; level 1 if active inputs are exactly {ERK, GRB2, TGFBR_stimulus}; level 1 if active inputs are exactly {ERK, GRB2, TGFBR_stimulus, FGFR3}; level 1 if active inputs are exactly {EGFR, TGFBR_stimulus}; level 1 if active inputs are exactly {EGFR, TGFBR_stimulus, FGFR3}; level 1 if active inputs are exactly {EGFR, GRB2, TGFBR_stimulus}; level 1 if active inputs are exactly {EGFR, GRB2, TGFBR_stimulus, FGFR3}; level 1 if active inputs are exactly {EGFR, ERK, TGFBR_stimulus}; level 1 if active inputs are exactly {EGFR, ERK, TGFBR_stimulus, FGFR3}; level 1 if active inputs are exactly {EGFR, ERK, GRB2, TGFBR_stimulus}; level 1 if active inputs are exactly {EGFR, ERK, GRB2, TGFBR_stimulus, FGFR3}; otherwise 0
   inputs: ERK (regulates), EGFR (regulates), GRB2 (regulates), TGFBR_stimulus (regulates), FGFR3 (regulates)
- RAF: level 1 if active inputs are exactly {RAS}; level 1 if active inputs are exactly {FGFR3}; level 1 if active inputs are exactly {RAS, FGFR3}; level 1 if active inputs are exactly {EGFR}; level 1 if active inputs are exactly {EGFR, FGFR3}; level 1 if active inputs are exactly {RAS, EGFR}; level 1 if active inputs are exactly {RAS, EGFR, FGFR3}; otherwise 0
   inputs: ERK (regulates), RAS (regulates), EGFR (regulates), AKT (regulates), FGFR3 (regulates)
- Growth_Arrest: level 1 if active inputs are exactly {p21}; otherwise 0
   inputs: p21 (activates)
- FGFR3: level 1 if active inputs are exactly {FGFR3_stimulus}; otherwise 0
   inputs: FGFR3_stimulus (regulates), EGFR (regulates), GRB2 (regulates), FGFR3 (regulates)

This is MAPK_red2_19june2013 (GINsim logical model, repository sybila/biodivine-boolean-models).



Model Generated by GINsim on 19 June 2013 18:53:29 CEST, by removing the following nodes: PKC, FOXO3, ATF2, FRS2, AP1, p14, MDM2, DUSP1, FOS, MTK1, ATM, JNK, SOS, RSK, MYC, CREB, JUN, ELK1, MAP3K1_3, GAB1, SMAD, PTEN, TAOK, p70, PDK1, MAX, TAK1, MSK, SPRY, GADD45, BCL2, PPP2CA, MEK1_2, PLCG, TGFBR

Logical model representing MAPK cascades activation following EGFR, FGFR3, TGFBR and DNA damage stimuli.
Proliferation, Apoptosis and Growth arrest outputs (in blue) provide a readout of the contributions of the three main MAPK pathways (ERK, p38, JNK) to cell fate decision.
Input signals are emphasised in pink, whereas the reference MAPK are emphasised in lila.